Glycolysis in Candida albicans (strain WO-1) (Yeast)

Class: Carbohydrate degradation

Sub-pathway: pyruvate from D-glyceraldehyde 3-phosphate
Step 1 of 5: Glyceraldehyde-3-phosphate dehydrogenase, gene TDH1, UniProt Q92211, EC 1.2.1.12
  D-glyceraldehyde 3-phosphate + phosphate + NAD(+) = (2R)-3-phospho-glyceroyl phosphate + NADH + H(+) [RHEA:10300]
  Location: Cytoplasm. Secreted, cell wall
